MNXR198806: (2S)-lactyl-2-diphospho-5'-guanosine:7,8-didemethyl-8-hydroxy-5-deazariboflavin 2-phospho-L-lactate transferase

Reaction: GMP (MNXM1101285) + F420-0(2-) (MNXM1364202) + H(+) (MNXM1) = 7,8-didemethyl-8-hydroxy-5-deazariboflavin (MNXM1364187) + (2S)-lactyl-2-diphospho-5'-guanosine (MNXM2126)
Mass and charge balanced.
Compounds:
- GMP (MNXM1101285; chebi:58115), C10H12N5O8P, charge -2, SMILES NC1=NC2=C(N=CN2[C@@H]2O[C@H](COP(=O)([O-])[O-])[C@@H](O)[C@H]2O)C(=O)N1
- F420-0(2-) (MNXM1364202; chebi:59531), C19H20N3O12P, charge -2, SMILES C[C@H](OP(=O)([O-])OC[C@@H](O)[C@@H](O)[C@@H](O)CN1C2=CC(O)=CC=C2C=C2C(=O)NC(=O)N=C21)C(=O)[O-]
- H(+) (MNXM1; mnx:PROTON), H, charge 1, SMILES [H+]
- 7,8-didemethyl-8-hydroxy-5-deazariboflavin (MNXM1364187; chebi:43034), C16H17N3O7, charge 0, SMILES O=C1N=C2C(=CC3=CC=C(O)C=C3N2C[C@H](O)[C@H](O)[C@H](O)CO)C(=O)N1
- (2S)-lactyl-2-diphospho-5'-guanosine (MNXM2126; chebi:59435), C13H16N5O13P2, charge -3, SMILES C[C@H](OP(=O)([O-])OP(=O)([O-])OC[C@H]1O[C@@H](N2C=NC3=C2N=C(N)NC3=O)[C@H](O)[C@@H]1O)C(=O)[O-]
EC numbers: 2.7.8.28 (2-phospho-L-lactate transferase)

The same reaction in each source database:
- KEGG R09398 ((2S)-lactyl-2-diphospho-5'-guanosine:7,8-didemethyl-8-hydroxy-5-deazariboflavin 2-phospho-L-lactate transferase): 7,8-Didemethyl-8-hydroxy-5-deazariboflavin + (2S)-Lactyl-2-diphospho-5'-guanosine <=> Coenzyme F420-0 + GMP
- SABIO-RK 13518: (2S)-Lactyl-2-diphospho-5'-guanosine + 7,8-Didemethyl-8-hydroxy-5-deazariboflavin = GMP + Coenzyme F420-0
- ModelSEED rxn16235 ((2S)-lactyl-2-diphospho-5'-guanosine:7,8-didemethyl-8-hydroxy-5-deazariboflavin lactylphosphotransferase; (2S)-lactyl-2-diphospho-5'-guanosine:7,8-didemethyl-8-hydroxy-5-deazariboflavin 2-phospho-L-lactate transferase; 2-phospho-L-lactate transferase; CofD; LPPG:7,8-didemethyl-8-hydroxy-5-deazariboflavin 2-phospho-L-lactate transferase; LPPG:Fo 2-phospho-L-lactate transferase; MJ1256, lactyl-2-diphospho-(5')guanosine:Fo 2-phospho-L-lactate transferase; R09398): 7,8-didemethyl-8-hydroxy-5-deazariboflavin + lactyl-(2)-diphospho-(5')-guanosine = H+ + GMP + Coenzyme F420-0
